Reaction: 15-deoxy-PGD2 (MNXM734305) [side 1] = 15-deoxy-PGD2 (MNXM734305) [side 2]
Mass and charge balanced. Transport between compartments.

The same reaction in each source database:
- BiGG: 15-deoxy-PGD2 [model boundary] = 15-deoxy-PGD2 [extracellular]

Names: Exchange of 15-Deoxy-Pgd2

Source identifiers: BiGG EX_CE5304_e
MetaNetX MNXR156446
